Biotin biosynthesis in Pseudomonas putida (strain W619)

Class: Cofactor biosynthesis

Member: 8-amino-7-oxononanoate synthase, gene bioF (PputW619_4839), UniProt B1JE54, EC 2.3.1.47
  6-carboxyhexanoyl-[ACP] + L-alanine + H(+) = (8S)-8-amino-7-oxononanoate + holo-[ACP] + CO2 [RHEA:42288]
  Cofactors: pyridoxal 5'-phosphate
  Evidence for the pathway: by sequence model

Sub-pathway: biotin from 7,8-diaminononanoate
Step 2 of 2: Biotin synthase, gene bioB (PputW619_4840), UniProt B1JE55, EC 2.8.1.6
  (4R,5S)-dethiobiotin + (sulfur carrier)-SH + 2 reduced [2Fe-2S]-[ferredoxin] + 2 S-adenosyl-L-methionine = (sulfur carrier)-H + biotin + 2 5'-deoxyadenosine + 2 L-methionine + 2 oxidized [2Fe-2S]-[ferredoxin] [RHEA:22060]
  Cofactors: [4Fe-4S] cluster, [2Fe-2S] cluster
  Function: Catalyzes the conversion of dethiobiotin (DTB) to biotin by the insertion of a sulfur atom into dethiobiotin via a radical-based mechanism.
  Evidence for the pathway: by sequence model
